The ATP-binding Cassette (ABC) Superfamily (TC 3.A.1) (part 10 of 20)
============================================================

Transporter Classification Database family. Class 3: Primary Active Transporters; subclass 3.A: P-P-bond-hydrolysis-driven transporters. Superfamily: AAA-ATPase Superfamily. 1075 transport systems.

3.A.1.27.6  Mce1A-F hetero-hexameric uptake porter for mycolic acid and fatty acids. The structure of Mce1A is known (Asthana et al. 2021); MceE = LprK. Each of the four Mce complexes in Mtb (Mce1-4) comprises six substrate-binding proteins (SBPs; MceA-F), each of which contains four conserved domains (N-terminal transmembrane, MCE, helical and C-terminal unstructured tail domains). In the crystal structure of the MCE domain of Mce4A (MtMce4A39-140) a domain-swapped conformation is observed. The fact that there are six SBPs in each Mtb mce operon suggests that the MceA-F SBPs from Mce1-4 may form heterohexamers. The helical domains interact with the detergent micelle, suggesting that when assembled, the helical domains of MceA-F may form a hydrophobic pore for lipid transport, as observed in PqiB of E. coli (Asthana et al. 2021).
Example: Mce1A-F of Mycobacterium tuberculosis Mce1A, 454 aas and 3 TMSs, Q79FZ9 Mce1B, 346 aas and 1 N-terminal TMS, O07414 Mce1C, 515 aas and 1 N-terminal TMS, O07415 Mce1D, 530 aas and 1 N-terminal TMS, O07416 Mce1E = LprK, 390 aas and 1 N-terminal TMS, O07417 Mce1F, 515 aas and 1 N-terminal TMS, L0T2W6 [Bacteria, Terrabacteria group]
Substrates: fatty acid, mycolic acid
Proteins: mce1A (Q79FZ9) - Fatty acid transport system substrate-binding protein Mce1A - Mycobacterium tuberculosis (strain ATCC 25618 / H37Rv) - 3 TMS; mce1B (O07414) - Fatty acid transport system substrate-binding protein Mce1B - Mycobacterium tuberculosis (strain ATCC 25618 / H37Rv) - 1 TMS; mce1C (O07415) - Fatty acid transport system substrate-binding protein Mce1C - Mycobacterium tuberculosis (strain ATCC 25618 / H37Rv) - 2 TMS; mce1D (O07416) - Fatty acid transport system substrate-binding protein Mce1D - Mycobacterium tuberculosis (strain ATCC 25618 / H37Rv) - 1 TMS; mce1F (L0T2W6) - Fatty acid transport system substrate-binding protein Mce1F - Mycobacterium tuberculosis (strain ATCC 25618 / H37Rv) - 1 TMS; mce1E (O07417) - Fatty acid transport system substrate-binding protein Mce1E - Mycobacterium tuberculosis (strain ATCC 25618 / H37Rv) - 1 TMS

3.A.1.27.7  Mce2A-F hetero-hexameric receptor complex of a lipid-transporting ABC uptake system. A Mycobacterium bovis Δmce2 double deletion mutant protects cattle against a challenge with virulent M. bovis (Blanco et al. 2013). The expression ratio of all selected mce operon genes in all M. tuberculosis isolates was reduced at the initial phase and increased substantially at a later phase of growth. Higher expression of mce1 operon genes was found in all M. tuberculosis isolates as compared to other mce operon genes (mce2 and mce3 operons) at stationary growth phase (Singh et al. 2016).
Example: This and other ECF ABC families (3.A.1.18, 23, 25, 26, 28, 31 and 32) have been reviewed (Rempel et al. 2018). [Bacteria, Terrabacteria group, Mce2A-F of Mycobacterium tuberculosis Mce2A, Q79FY7, 404 aas Mce2B, O07788, 275 aas Mce2C, O07787, 481 aas Mce2D, A5TZX3, 508 aas Mce2E (IprL), I6Y461, 402 aas Mce2F, O07784, 516 aas, 3.A.1.28: The Queuosine (Queuosine) Family]
Proteins: mce2A (Q79FY7) - Mce-family protein Mce2A - Mycobacterium tuberculosis (strain ATCC 25618 / H37Rv) - 1 TMS; O07788 - Mce-family protein Mce2B - Mycobacterium tuberculosis (strain ATCC 25618 / H37Rv) - 1 TMS; mce2C (O07787) - Mce-family protein Mce2C - Mycobacterium tuberculosis (strain ATCC 25618 / H37Rv) - 2 TMS; A5TZX3 - MCE-family protein Mce2D - Mycobacterium tuberculosis (strain ATCC 25177 / H37Ra) - 1 TMS; lprL (I6Y461) - Possible Mce-family lipoprotein LprL (Mce-family lipoprotein Mce2E) - Mycobacterium tuberculosis (strain ATCC 25618 / H37Rv) - 1 TMS; mce2F (O07784) - Mce-family protein Mce2F - Mycobacterium tuberculosis (strain ATCC 25618 / H37Rv) - 1 TMS

3.A.1.28.1  The putative queuosine uptake transporter, QrtTUVW (Rodionov et al., 2009) (most similar to 2.A.88.2.1)
Example: QrtTUVW of Salmonella enterica su. typh. QrtT (M) (Q8XGV9) QrtU (M) (Q8Z3V9) QrtV (C) (Q8Z3V8) QrtW (C) (Q8Z3V7) [Bacteria]
Substrates: queuosine residue
Proteins: Q8XGV9 - Putative membrane protein - Salmonella typhi - 5 TMS - Endoplasmic reticulum membrane / Multi-pass membrane protein; Q8Z3V7 - Possible ABC-transport protein, ATP-binding component - Salmonella typhi - Endoplasmic reticulum membrane / Multi-pass membrane protein; Q8Z3V8 - Possible ABC-transport protein, ATP-binding component - Salmonella typhi; Q8Z3V9 - Putative membrane protein - Salmonella typhi - 6 TMS - Endoplasmic reticulum membrane / Multi-pass membrane protein
PMIDs: 12644504, 11677608
Pfam: PF02361, PF00005

3.A.1.28.2  The folate transporter, FolT/EcfAA''T (The 3-d structure is known to 3.0Å resolution (Xu et al. 2013; 4HUQ)
Example: EcfAA'ST of Lactobacillus brevis EcfA (C) (Q03PY5) EcfA' (C) (QO3PY6) EcfS (M) (QO3NM0) EcfT (M) (Q03PY7) 3.A.1.29: The Methionine Precursor (Met-P) Family [Firmicutes]
Substrates: folic acid
Proteins: ecfA1 (Q03PY5) - Energy-coupling factor transporter ATP-binding protein EcfA1 - Levilactobacillus brevis (strain ATCC 367 / BCRC 12310 / CIP 105137 / JCM 1170 / LMG 11437 / NCIMB 947 / NCTC 947) (Lactobacillus brevis) - Cell membrane / Peripheral membrane protein; ecfT (Q03PY7) - Energy-coupling factor transporter transmembrane protein EcfT - Levilactobacillus brevis (strain ATCC 367 / BCRC 12310 / CIP 105137 / JCM 1170 / LMG 11437 / NCIMB 947 / NCTC 947) (Lactobacillus brevis) - 6 TMS - Cell membrane / Multi-pass membrane protein; ecfA2 (Q03PY6) - Energy-coupling factor transporter ATP-binding protein EcfA2 - Levilactobacillus brevis (strain ATCC 367 / BCRC 12310 / CIP 105137 / JCM 1170 / LMG 11437 / NCIMB 947 / NCTC 947) (Lactobacillus brevis) - Cell membrane / Peripheral membrane protein; Q03NM0 - Predicted membrane protein - Lactobacillus brevis (strain ATCC 367 / JCM 1170) - 4 TMS
Structures: 4HUQ, 4HZU, 4RFS

3.A.1.29.1  The putative methionine precursor/uptake transporter, MtsTUV (T is most similar to 3.A.1.23.2; U is most similar to 2.A.36.7.1 and 3.A.1.14.2; V is most similar to 3.A.1.23.2 and 3.A.1.25.1) (Rodionov et al., 2009)
Example: MtsTUV of Lactobacillus johnsoni MtsT (C) (Q74I63) MtsU (M) (Q74I62) MtsV (M) (Q74I61) [Bacteria]
Proteins: Q74I61 - ABC transporter permease component - Lactobacillus johnsonii - 6 TMS - Cell membrane / Peripheral membrane protein; LJ_1704 (Q74I62) - Putative ABC transporter ATP-binding protein LJ_1704 - Lactobacillus johnsonii (strain CNCM I-12250 / La1 / NCC 533) - Cell membrane / Peripheral membrane protein; LJ_1703 (Q74I63) - UPF0397 protein LJ_1703 - Lactobacillus johnsonii (strain CNCM I-12250 / La1 / NCC 533) - 5 TMS - Cell membrane / Multi-pass membrane protein
PMIDs: 14983040
Pfam: PF00005, PF12558, PF02361

3.A.1.29.2  This ABC uptake porter of unknown substrate specificity is unusual in that all four subunits of a typical ECF transporter occur in a single polypeptide chain of 1148 aas with the domain order as follows: (1) a hydrophilic domain of ~200 aas, (2) the S (substrate binding) domain, (3) the first ATPase domain, (4) another hydrophilic domain, (5) the second ATPase domiain, (6) the T (transducer) domain. It is not unusual for eukaryotes to fuse domains of an ABC porter together, but this is the first one we have observed in this type of ABC transporter. Based on its similarity with TC# 3.A.1.29.1, it may transport Methionine, but the entry in NCBI indicates possible substrates to be Co2+ or riboflavin (based only on sequence similarity).
Example: Eukaryota Fungi, Ascomycota ECF-type ABC transporter of Hortaea werneckii 3.A.1.30: The Thiamin Precursor (Thi-P) Family
Protein: KAI7259335.1 - hypothetical protein KC345_g10332 - Hortaea werneckii - 8 TMS

3.A.1.30.1  The putative thiamin precursor uptake transporter, YkoEDC (Rodionov et al., 2009) (E is most similar to 3.A.1.4.3; D is most similar to 3.A.1.26.2; C is most similar to 3.A.1.23.2).
Example: YkoEDC of Bacillus subtilis YkoE (M) (O34738) YkoD (C-C) (O34362) YkoC (M) (O34572) [Bacteria]
Proteins: ykoD (O34362) - Putative HMP/thiamine import ATP-binding protein YkoD - Bacillus subtilis (strain 168) - Cell membrane / Peripheral membrane protein; ykoC (O34572) - Putative HMP/thiamine permease protein YkoC - Bacillus subtilis (strain 168) - 4 TMS - Cell membrane / Multi-pass membrane protein; ykoE (O34738) - Putative HMP/thiamine permease protein YkoE - Bacillus subtilis (strain 168) - 6 TMS - Cell membrane / Multi-pass membrane protein
Structures: 5edl
PMIDs: 9384377, 19383706, 12376536, 16291685
Pfam: PF09819, PF00005, PF02361

3.A.1.30.2  Putative thiamin transporter
Example: Potential thiamin transporter of Streptococcus pneumoniae Membrane Protein 1 (Q97RJ2) ABC ATPase (Q97RS3) Membrane Protein 2 (Q97RS4) 3.A.1.31: The Unknown-ABC1 (U-ABC1) Family [Firmicutes]
Substrates: thiamine(1+)
Proteins: Q97RS3 - ABC transporter, ATP-binding protein - Streptococcus pneumoniae serotype 4 (strain ATCC BAA-334 / TIGR4); Q97RS4 - Putative uncharacterized protein - Streptococcus pneumoniae serotype 4 (strain ATCC BAA-334 / TIGR4) - 4 TMS; Q97RS2 - Putative uncharacterized protein - Streptococcus pneumoniae serotype 4 (strain ATCC BAA-334 / TIGR4) - 6 TMS

3.A.1.31.1  The putative uptake transporter of unknown substrate specificity, HtsTUV (Rodionov et al., 2009) (U is most similar to 3.A.1.25.1; V is most similar to 3.A.1.26.1).
Example: HtsTUV of Bifidobacterium longum HtsT (M) (Q8G6E7) HtsU (M) (Q8G6E8) HtsV (C-C) (Q8G6E9) [Bacteria]
Proteins: Q8G6E7 - Putative uncharacterized protein - Bifidobacterium longum - 6 TMS; Q8G6E8 - Possible ABC transporter permease for cobalt - Bifidobacterium longum - 6 TMS - Cell membrane / Multi-pass membrane protein; Q8G6E9 - ATP binding protein of ABC transporter - Bifidobacterium longum
PMIDs: 12381787
Pfam: PF09605, PF02361, PF00005

3.A.1.31.2  EcfSTAA of unknown function.
Example: EstSTA of Treponema denticola EstS (Q73JF1) EstT (Q73JF2) EstAA (Q73JF3) 3.A.1.32: The Cobalamin Precursor (B12-P) Family [Bacteria]
Proteins: TDE_RS12365 (Q73JF1) - Putative uncharacterized protein - Treponema denticola (strain ATCC 35405 / CIP 103919 / DSM 14222) - 6 TMS; Q73JF2 - Membrane protein, putative - Treponema denticola (strain ATCC 35405 / CIP 103919 / DSM 14222) - 5 TMS; TDE_RS12355 (Q73JF3) - ABC transporter, ATP-binding protein - Treponema denticola (strain ATCC 35405 / CIP 103919 / DSM 14222)

3.A.1.31.3  RLI1 ATPase of 608 aas and 0 TMSs, ABCE. Binds to the ribosome, IF3, IF5 and IF2 to promote preinitiation complex assembly (Dong et al. 2004). ABCE proteins are present in eukaryotes and archaea and are encoded by a single gene in most genomes, or by two genes in a few cases. Functional analysis of ABCE genes, primarily in Saccharomyces cerevisiae, has shown that ABCE proteins have essential functions as part of the translational apparatus. Navarro-Quiles et al. 2018 summarized ABCE protein functions in ribosome biogenesis and recycling, with a particular focus on their known and proposed developmental roles in different species. The ABCE proteins might represent another class of factors contributing to the role of the ribosome in gene expression regulation.
Example: RLI1 of [Eukaryota, Fungi]
Protein: KZV12328 - KZV12328.1 RLI1 - Saccharomyces cerevisiae

3.A.1.31.4  RNase L inhibitor of 599 aas, ABCE1; lacks a TMS, and is not a transporter. It antagonizes the binding of 2-5A (5'-phosphorylated 2',5'-linked oligoadenylates) by RNase L through direct interaction with RNase L and therefore inhibits its endoribonuclease activity. It may also play a central role in the regulation of mRNA turnover (Le Roy et al. 2001). It antagonizes the anti-viral effect of the interferon-regulated 2-5A/RNase L pathway, and may act as a chaperone for post-translational events during HIV-1 capsid assembly (Martinand et al. 1999).
Example: This and other ECF ABC families (3.A.1.18, 23, 25, 26, 28, 31 and 32) have been reviewed (Rempel et al. 2018). [Eukaryota, Metazoa, ABCE1 of Homo sapiens, 3.A.1.32: The Cobalamin Precursor (B12-P) Family]
Protein: ABCE1 (P61221) - ATP-binding cassette sub-family E member 1 - Homo sapiens (Human) - Cytoplasm
Structures: 6ZME

3.A.1.32.1  The putative cobalamin precursor uptake transporter, CbrTUV (Rodionov et al., 2009) (CbrT is most similar to 2.A.1.15.1; CbrU is most similar to 3.A.1.26.1 (MFS; e-4); CbrV is most similar to 2.A.53.11.1 and 3.A.1.2.2 (score of 0.035)) (CbrT has 6 putative TMSs; CbrV has 8-10 putative TMSs).
Example: CbrTUV of Streptomyces coelicolor CbrT (M) (Q9KXJ5) CbrU (C-C) (Q9KXJ6) CbrV (M) (Q9KXJ7) [Bacteria]
Substrates: cobalamin
Proteins: Q9KXJ5 - Putative integral membrane protein - Streptomyces coelicolor - 6 TMS - Cell membrane / Multi-pass membrane protein; SCO2324 (Q9KXJ6) - Putative ABC transporter ATP-binding protein SCO2324 - Streptomyces coelicolor (strain ATCC BAA-471 / A3(2) / M145) - Cell membrane / Peripheral membrane protein; Q9KXJ7 - Putative integral membrane protein - Streptomyces coelicolor - 8 TMS - Cell membrane / Peripheral membrane protein
PMIDs: 12000953
Pfam: PF00005, PF02361

3.A.1.32.2  Putative vitamin transporter, EcfSTAA
Example: Putative vitamin transporter of Methanosphaera stadtmanae, EcfSTAA' EcfT (M) (Q2NFA7) EcfA-A' (C) (Q2NFA8) EcfS (M) (Q2NFA9) 3.A.1.33: The Methylthioadenosine (MTA) Family [Archaea]
Substrates: vitamin
Proteins: Q2NFA7 - Conserved hypothetical membrane-spanning protein - Methanosphaera stadtmanae (strain DSM 3091) - 6 TMS; MSP_RS05510 (Q2NFA8) - CbiO2 - Methanosphaera stadtmanae (strain DSM 3091); MSP_RS05505 (Q2NFA9) - Conserved hypothetical membrane-spanning protein - Methanosphaera stadtmanae (strain DSM 3091) - 5 TMS
PMIDs: 16385054
Pfam: PF02361, PF00005, PF07155

3.A.1.32.3  Putative cobalamin (vitamin B12) uptake porter, CbrVUT (Rodionova et al. 2015). The ATPase subunit has not been identified.
Example: CbrVUT of Chloroflexus aurantiacus CbrV (M, 9 TMSs) CbrU (R, 1 TMS) CbrT (M, 6 TMSs) [Bacteria, Chloroflexi]
Substrates: cobalamin
Proteins: A9WJX6 - Cobalt transport protein - Chloroflexus aurantiacus (strain ATCC 29366 / DSM 635 / J-10-fl) - 9 TMS; A9WBR9 - ABC transporter related - Chloroflexus aurantiacus (strain ATCC 29366 / DSM 635 / J-10-fl) - 1 TMS; A9WHW7 - Integral membrane protein - Chloroflexus aurantiacus (strain ATCC 29366 / DSM 635 / J-10-fl) - 6 TMS

3.A.1.32.4  ECF ABC transporter of unknown function with three subunits, EcfS, EcfT (both with 7 putative TMSs) and EcfA.
Example: ECF transporter, EcfSTA of Moorella sp. Hama-1 [Bacteria, Firmicutes]
Proteins: WP_109207852 - WP_109207852.1 ECF transporter S component - Moorella sp. Hama-1 - 7 TMS; WP_109207851 - WP_109207851.1 ATP-binding cassette domain-containing protein - Moorella sp. Hama-1; WP_109207850 - WP_109207850.1 energy-coupling factor transporter transmembrane protein EcfT - Moorella sp. Hama-1 - 5 TMS

3.A.1.32.5  Putative substrate binding membrane (S) subunit of 4 or 5 TMSs of the heavy metal/vitamin transporter subclass of the ABC superfamily. It is an ECF-ribofla-tS domain. An ATPase and a T-subunit have not been found, but these S-membrane proteins can also function as secondary carriers (see TC family 2.A.88).
Example: 3.A.1.33: The Methylthioadenosine (MTA) Family [Archaea, Candidatus Lokiarchaeota, S-subunit of a putative ABC transporter or secondary carrier of Lokiarchaeum sp. GC14_75 (marine sediment metagenome)]
Protein: KKK44149 - KKK44149.1 hypothetical protein Lokiarch_20770 - Lokiarchaeum sp. GC14_75 - 4 TMS

3.A.1.33.1  The putative methylthio adenosine uptake transporter (Rodionov et al., 2009). MtaTUV (MtaT and MtaU are most similar to 3.A.1.26.1 (ThiW); MtaV is most similar to 3.A.1.25.1 (BioN) and 3.A.1.23.2 (CbiQ)).
Example: MtaTUV of Thermoanaerobacter tengcongensis MtaT (M) (Q8R9M1) MtaU (C-C) (Q8R9L8) MtaV (M) (Q8R9L9) [Bacteria]
Substrates: 5'-S-methyl-5'-thioadenosine
Proteins: TTE1589 (Q8R9L8) - Putative ABC transporter ATP-binding protein TTE1589 - Caldanaerobacter subterraneus subsp. tengcongensis (strain DSM 15242 / JCM 11007 / NBRC 100824 / MB4) (Thermoanaerobacter tengcongensis) - Cell membrane / Peripheral membrane protein; Q8R9L9 - ABC-type cobalt transport system, permease component CbiQ and related transporters - Thermoanaerobacter tengcongensis - 6 TMS - Cell membrane / Peripheral membrane protein; Q8R9M1 - Putative uncharacterized protein - Thermoanaerobacter tengcongensis - 7 TMS
PMIDs: 11997336
Pfam: PF06177, PF00005, PF02361

3.A.1.33.2  Possible cobalt ion transporter of three subunits, Q8TSC7 (S-subunit, DUF1616, with 550 aas and 8 probable TMSs in a 1 (N-terminus) + 7 (C-terminus) arrangement), Q8TSC8 (A-subunit, ATPase, with 641 aas) and Q8TSC9 (T-subunit, 297 aas, probably with 6 or 7 TMSs). The protein with UniProt acc. # Q8TSC6, encoded adjacent to the three genes encoding the transporter, is CobN, a Co2+/Mg2+ celatase of 1302 aas, and adjacent thereto is a gene encoding a PQQ enzyme of 570 aas with 1 N-terminal TMS.
Example: Archaea Euryarchaeota EcfSAT of Methanosarcina acetivorans 3.A.1.34: The Tryptophan (TrpXYZ) Family
Substrates: magnesium(2+), cobalt(2+)
Proteins: Q8TSC7 - DUF1616 domain-containing protein - Methanosarcina acetivorans (strain ATCC 35395 / DSM 2834 / JCM 12185 / C2A) - 8 TMS; MA_0870 (Q8TSC8) - Putative ABC transporter ATP-binding protein MA_0870 - Methanosarcina acetivorans (strain ATCC 35395 / DSM 2834 / JCM 12185 / C2A); MA_RS04525 (Q8TSC9) - ABC transporter, permease protein - Methanosarcina acetivorans (strain ATCC 35395 / DSM 2834 / JCM 12185 / C2A) - 5 TMS - Membrane / Multi-pass membrane protein

3.A.1.34.1  The putative tryptophan uptake transporter, TrpXYZ (Rodionov et al., 2009)
Example: TrpXYZ of Streptococcus pyogenes TrpX (R) (Q99ZY6) TrpY (M) (Q99ZY4) TrpZ (C) (Q99ZY3) [Bacteria]
Substrates: tryptophan
Proteins: Q99ZY3 - Putative ABC transporter (ATP-binding protein) - streptococcus pyogenes serotype m1 - 1 TMS; Q99ZY4 - ABC transporter permease protein - streptococcus pyogenes serotype m1 - 8 TMS - Membrane / Multi-pass membrane protein; Q99ZY6 - ABC transporter substrate-binding protein - streptococcus pyogenes serotype m1 - 1 TMS - Membrane / Multi-pass membrane protein
PMIDs: 11296296, 16088826
Pfam: PF04392, PF02653, PF00005

3.A.1.35.1  Putative ECF transporter, EcfSTA; regulated by a cobalamin riboswitch.
Example: EcfSTA of Roseifluxes sp. RS-1 EcfS (S) (A5UXW2) EcfT (T) (A5UXW1) EcfA (A) (A5UXW0) [Bacteria]

3.A.1.35.2  Putative Co2+ ECF transporter, EcfSTA
Example: EcfSTA of Gloeobacter violaceus EcfS (S) (Q7NIY0) EcfT (T) (Q7NIX9) EcfA (A) (Q7NIX8) [Bacteria]

3.A.1.35.3  Putative Co2+ ECF transporter, EcfSTA
Example: EcfSTA of Syntrophobotulus glycolicus EcfS (S) (F0SWZ4) EcfT (T) (F0SWZ5) EcfA (A) (F0SWZ6) 3.A.1.101: The Capsular Polysaccharide Exporter (CPSE) Family [Bacteria]

Subfamily 3.A.1.101: The Capsular Polysaccharide Exporter (CPSE) Family

3.A.1.101.1  Capsular polysaccharide exporterGram-negative bacteriaKpsMT of E. coli KpsM KpsM (M) - (P24584) KpsT (C) - (P24586)
Substrates: [3)-beta-D-galactopyranuronosyl-(1->3)-2-acetamido-4-amino-2,4,6-trideoxy-alpha-D-glucopyranosyl-(1->4)-beta-D-galactopyranurosyl-(1->]n
Proteins: kpsM (P24584) - Polysialic acid transport protein KpsM - Escherichia coli - 6 TMS - Cell inner membrane / Multi-pass membrane protein; kpsT (P24586) - Polysialic acid transport ATP-binding protein KpsT - Escherichia coli - Cell inner membrane / Peripheral membrane protein
PMIDs: 2082146
Pfam: PF01061

3.A.1.101.2  Vi polysaccharide exporter, VexBC (Hashimoto et al, 1993).Gram-negative bacteriaVexBC of Salmonella typhi VexB (M) - (P43109) VexC (C) - (P43110)
Substrates: polysaccharide
Proteins: vexB (P43109) - Vi polysaccharide export inner-membrane protein VexB - Salmonella typhi - 7 TMS - Cell inner membrane / Multi-pass membrane protein; vexC (P43110) - Vi polysaccharide export ATP-binding protein VexC - Salmonella typhi - Cell inner membrane / Peripheral membrane protein
PMIDs: 8331073, 11677608, 12644504
Pfam: PF01061

3.A.1.101.3  Capsular polysialate exporter, CtrC/D (functions with 1.B.18.2.3 (OMA) and 1.B.4.2.1 (MPA2)) (Larue et al., 2011).
Example: CtrABCD of Neisseria meningitidis CtrC (M) (B3FHE1) CtrD (C) (B3FHE0) 3.A.1.102: The Lipooligosaccharide Exporter (LOSE) Family [Bacteria]
Proteins: B3FHE1 - CtrC - Neisseria meningitidis - 6 TMS; B3FHE0 - CtrD - Neisseria meningitidis
PMIDs: 18388994
Pfam: PF01061

Subfamily 3.A.1.102: The Lipooligosaccharide Exporter (LOSE) Family

3.A.1.102.1  Lipooligosaccharide exporter (nodulation proteins, NodIJ)Gram-negative bacteriaNodIJ of Rhizobium galegae NodJ (M) NodI (C)
Substrates: lipooligosaccharide
Proteins: nodI (P50332) - Nod factor export ATP-binding protein I - Neorhizobium galegae (Rhizobium galegae) - Cell inner membrane / Peripheral membrane protein; nodJ (P50333) - Nodulation protein J - Neorhizobium galegae (Rhizobium galegae) - 6 TMS - Cell inner membrane / Multi-pass membrane protein
PMIDs: 10474187
Pfam: PF01061, PF00005

3.A.1.102.2  NodIJ nodulation factor transporter. Involved in lipo-chitooligosaccharide secretion (Fernández-López et al. 1996).
Example: 3.A.1.103: The Lipopolysaccharide Exporter (LPSE) Family [Bacteria, Proteobacteria, NodIJ of Azorhizobium caulinodans NodI, C, Q07756 NodJ, M, Q07757]
Proteins: nodI (Q07756) - Nod factor export ATP-binding protein I - Azorhizobium caulinodans (strain ATCC 43989 / DSM 5975 / JCM 20966 / LMG 6465 / NBRC 14845 / NCIMB 13405 / ORS 571) - 1 TMS; nodJ (Q07757) - Nodulation protein J - Azorhizobium caulinodans (strain ATCC 43989 / DSM 5975 / JCM 20966 / LMG 6465 / NBRC 14845 / NCIMB 13405 / ORS 571) - 6 TMS

Subfamily 3.A.1.103: The Lipopolysaccharide Exporter (LPSE) Family

3.A.1.103.1  Lipopolysaccharide exporterGram-negative bacteriaRfbAB of Klebsiella pneumoniae RfbA (M) RfbB (C)
Substrates: lipopolysaccharide
Proteins: rfbA (Q48475) - O-antigen export system permease protein RfbA - Klebsiella pneumoniae - 6 TMS - Cell inner membrane / Multi-pass membrane protein; rfbB (Q48476) - O-antigen export system ATP-binding protein RfbB - Klebsiella pneumoniae - Cell inner membrane / Peripheral membrane protein
PMIDs: 7533882
Pfam: PF01061, PF00005

3.A.1.103.2  Heteropolysaccharide O-antigen exporter (Feng et al., 2004). The C-terminal cytoplasmic domain of Wzt (a IgG-like β-sandwich) determines the specificity of the transporter for either O8 or O9a O-PS (Cuthbertson et al., 2007).
Example: Wzm/Wzt of E. coli Wzm (M) (AAS99164) Wzt (C) (AAS99165) [Gram-negative bacteria]
Substrates: O-polysaccharide
Proteins: Q6E7E8 - Wzt(C) - Escherichia coli. - Secreted; Q6E7E9 - Wzm(M) - Escherichia coli - 6 TMS - Secreted
PMIDs: 15231783
Pfam: PF01061, PF00005

3.A.1.103.3  ABC transporter required for O-antigen biosynthesis and multicellular development, RfbAB (Guo et al. 1996). Functions with the RfbC glycosyl transferase (TC#4.D.1.3.4).
Example: RfbAB of Myxococcus xanthus RfbA (M) 260aas (Q50862) RfbB (C) 437aas (Q50863) [Bacteria, Proteobacteria]
Proteins: rfbA (Q50862) - O-antigen export system permease protein RfbA - Myxococcus xanthus - 7 TMS; rfbB (Q50863) - O-antigen export system ATP-binding protein RfbB - Myxococcus xanthus

3.A.1.103.4  RfbAB lipopolysaccharide exporter (Guo et al. 1996).
Example: RfbAB of Myxococcus xanthus. RfbA (MXAN_4623) (M) RfbB (MXAN_4622) (C) [Bacteria, Proteobacteria]
Substrates: lipopolysaccharide
Proteins: MXAN_RS22440 (Q1D3I2) - O-antigen ABC exporter, permease protein - Myxococcus xanthus (strain DK 1622) - 7 TMS; MXAN_RS22435 (Q1D3I3) - O-antigen ABC exporter, ATP-binding protein - Myxococcus xanthus (strain DK 1622)

3.A.1.103.5  ABC transporter mediating ethanol tolerance, Slr0977 (M)/Slr0982 (C) (Zhang et al. 2015). Present in a gene cluster with (lipo)polysaccharide biosynthetic enzymes, so could be a cell surface carbohydrate export system.
Example: Ethanol tolerance transporter of Synechocystis sp. (strain PCC 6803 / Kazusa) [Bacteria, Cyanobacteria]
Substrates: ethanol, carbohydrate
Proteins: P72884 - ABC transporter - Synechocystis sp. (strain PCC 6803 / Kazusa); P72880 - Transport permease protein - Synechocystis sp. (strain PCC 6803 / Kazusa) - 6 TMS

3.A.1.103.6  Two component lipopolysaccharide exporter, Wzm/Wzt. Wzm is the membrane component (265 aas with 6 TMSs) which forms a ring-like large ion conductance channel. The ATPase, Wzt, functions both as the energizer and regulator (Mohammad et al. 2016).
Example: Wzm/Wzt of Pseudomonas aeruginosa [Bacteria, Proteobacteria]
Substrates: lipopolysaccharide
Proteins: wzm (Q9HTB8) - Transport permease protein - Pseudomonas aeruginosa (strain ATCC 15692 / PAO1 / 1C / PRS 101 / LMG 12228) - 6 TMS - Cell inner membrane / Multi-pass membrane protein; PA1386 (Q9I3V8) - Probable ATP-binding component of ABC transporter - Pseudomonas aeruginosa (strain ATCC 15692 / PAO1 / 1C / PRS 101 / LMG 12228)

3.A.1.103.7  ABC-type polysaccharide/polyol phosphate export systems, permease componentof 262 aas and 6 or 7 TM
Example: Transporter of Acidovorax sp. MR-S7 [Bacteria, Proteobacteria]
Protein: GAD20700.1 - ABC-type polysaccharide/polyol phosphate export systems, permease component - Acidovorax sp. MR-S7 - 6 TMS

3.A.1.103.8  ABC transporter of 258 aas and 6 TMSs.
Example: ABC transporter of Moranbacteria bacterium [Bacteria, Candidatus Moranbacteria]
Protein: KKP57916.1 - Length:

3.A.1.103.9  ABC O-antigen lipopolysaccharide/polysaccharide export transporter, Wzm/Wzt of 253 aas and 6 TMSs (Wzm; also called AbcT3) and 396 aas and 0 TMSs (Wzt). The crystal structure is available (PDB 6AN7) (Bi et al. 2018) for the Wzm-Wzt homologue from Aquifex aeolicus in an open conformation. The transporter forms a transmembrane channel that is sufficiently wide to accommodate a linear polysaccharide. Its nucleotide-binding domain and a periplasmic extension form 'gate helices' at the cytosolic and periplasmic membrane interfaces that probably serve as substrate entry and exit points (Bi et al. 2018). O antigen structures are serotype specific and form extended cell surface barriers endowing many pathogens with survival benefits. In the ABC transporter-dependent biosynthesis pathway, O antigens are assembled on the cytosolic side of the inner membrane on a lipid anchor and reoriented to the periplasmic leaflet by WzmWzt for ligation to the core lipopolysaccharides. This process depends on the chemical modification of the O antigen's nonreducing terminus, sensed by WzmWzt via a carbohydrate-binding domain (CBD) that extends its nucleotide-binding domain (NBD). Caffalette and Zimmer 2021 provided the cryoEM structure of this full-length WzmWzt transporter bound to ATP in a lipid environment, revealing a highly asymmetric transporter organization. The CBDs dimerize and associate with only one NBD. Conserved loops at the CBD dimer interface straddle a conserved peripheral NBD helix. The CBD dimer is oriented perpendicularly to the NBDs and its putative ligand-binding sites face the transporter to likely modulate ATPase activity upon O antigen binding. A closed WzmWzt conformation in which an aromatic belt near the periplasmic channel exit seals the transporter in a resting, ATP-bound state. The sealed transmembrane channel is asymmetric, with one open and one closed cytosolic and periplasmic portal (Caffalette and Zimmer 2021).
Example: Wzm/Wzt of Aquifex aeolicus [Bacteria, Aquificae]
Substrates: lipopolysaccharide, polysaccharide, LPS with O-antigen
Protein: O67182 - Transport permease protein - Aquifex aeolicus (strain VF5) - 6 TMS - Cell membrane / Multi-pass membrane protein
Structures: 6M96, 6OIH

3.A.1.103.10  Wzm (M; 280 aas; 6 or 7 TMSs in a 2 + 3 + 1 or 2 TMS arrangement)-Wzt (C) ABC lipid-linked galactan precursor exporter. Deletion of the encoding genes results in severe morphological changes and the accumulation of an aberrantly long galactan precursor. A model for coupled synthesis and export of the galactanpolymer precursor in mycobacteria has been proposed (Savková et al. 2021). The two encoding genes are separated by a gene that encodes a galactofuranosyltransferase, GlfT1.
Example: 3.A.1.104: The Teichoic Acid Exporter (TAE) Family [Bacteria, Terrabacteria group, Wzm-Wzt of Mycobacterium tuberculosis Wzm, M, P72049 (Rv3783) Wzt, C, P72047 (Rv3781)]
Substrates: galactan
Proteins: rfbD (P72049) - Probable O-antigen/lipopolysaccharide transport integral membrane protein ABC transporter RfbD - Mycobacterium tuberculosis (strain ATCC 25618 / H37Rv) - 6 TMS; rfbE (P72047) - Probable O-antigen/lipopolysaccharide transport ATP-binding protein ABC transporter RfbE - Mycobacterium tuberculosis (strain ATCC 25618 / H37Rv)

3.A.1.103.11  ABC exporter for lipid-linked O-antigen lipopolysaccharide: Wzm (membane constituent; 261 aas with 5 or 6 TMSs) + Wzt (ATPase constituent; 431 aas with 0 TMSs). This system transports the lipid-linked LPS from the cytoplasm to the periplasm of the bacterial cell (Kelly et al. 2024).
Example: Bacteria Pseudomonadota ABC transporter of Klebsiella pneumoniae 3.A.1.104: The Teichoic Acid Exporter (TAE) Family
Substrates: lipopolysaccharide
Proteins: O70068 - Transport permease protein - Klebsiella pneumoniae - 6 TMS; O70098 - ABC transporter ATP-binding protein - Klebsiella pneumoniae - Cell inner membrane / Peripheral membrane protein

Subfamily 3.A.1.104: The Teichoic Acid Exporter (TAE) Family

3.A.1.104.1  Teichoic acid exporterGram-positive bacteriaTagGH of Bacillus subtilis TagG (M) TagH (C)
Substrates: teichoic acid
Proteins: tagG (P42953) - Teichoic acid translocation permease protein TagG - Bacillus subtilis (strain 168) - 6 TMS - Cell membrane / Multi-pass membrane protein; tagH (P42954) - Teichoic acids export ATP-binding protein TagH - Bacillus subtilis (strain 168) - Cell membrane / Peripheral membrane protein
PMIDs: 7565096, 9384377
Pfam: PF01061, PF00005

3.A.1.104.2  The teichoic acid exporter, TarGH. May be specific for the diphospholipid linked disaccharide portion of the teichoic acid precursor (Schirner et al. 2011). TarG is the target of a small antimicrobial inhibitor of S. aureus growth (Swoboda et al. 2009).
Example: TarGH of Staphylococcus aureus TarG (M) (D1GQ18) TarH (C) (D1GQ17) 3.A.1.105: The Drug Exporter-1 (DrugE1) Family [Firmicutes]
Substrates: teichoic acid
Proteins: D1GQ18 - Teichoic acid ABC transporter permease protein - Staphylococcus aureus (strain TW20 / 0582) - 6 TMS; D1GQ17 - Teichoic acid ABC transporter ATP-bindingprotein - Staphylococcus aureus (strain TW20 / 0582)

Subfamily 3.A.1.105: The Drug Exporter-1 (DrugE1) Family

3.A.1.105.1  Daunorubicin; doxorubicin (drug resistance) exporterGram-positive bacteriaDrrAB of Streptomyces peucetius DrrA (C) DrrB (M)
Substrates: doxorubicin, daunorubicin
Proteins: drrA (P32010) - Daunorubicin/doxorubicin resistance ATP-binding protein DrrA - Streptomyces peucetius - 1 TMS - Cell membrane / Peripheral membrane protein / Cytoplasmic side; drrB (P32011) - Daunorubicin/doxorubicin resistance ABC transporter permease protein DrrB - Streptomyces peucetius - 6 TMS - Cell membrane / Multi-pass membrane protein
PMIDs: 1924314, 9006006, 15090538
Pfam: PF00005, PF01061

3.A.1.105.2  Oleandomycin (drug resistance) exporterGram-positive bacteriaOleC4-OleC5 of Streptomyces antibioticus OleC4 (C) OleC5 (M)
Substrates: oleandomycin
Proteins: Q53716 - OleC4 - Streptomyces antibioticus - Cell membrane / Multi-pass membrane protein; Q53717 - OleC5 - Streptomyces antibioticus - 6 TMS - Cell membrane / Multi-pass membrane protein
PMIDs: 8326867
Pfam: PF00005, PF01061

3.A.1.105.3  The 4A-4E-O-dideacetyl-chromomycin A3 (biosynthetic precursor of chromomycin) exporter (may also export chromomycin and mithramycin (Menendez et al., 2007).Gram-positive Bacteria CmrAB of Streptomyces greseus CmrA(C) (Q70J75) CmrB(M) (Q70J76)
Proteins: Q70J75 - CmrA - Streptomyces griseus subsp. griseus - 1 TMS; Q70J76 - CmrB - Streptomyces griseus subsp. griseus - 6 TMS - Membrane / Multi-pass membrane protein
Pfam: PF00005, PF01061

3.A.1.105.4  The pyoluteorin efflex pump, PltHIJKNγ-proteobacteriaPltHIJKN of Pseudomonas sp. M18: PltH (336aas; MFP) - (Q4VWD0) PltI (589aas; C-C) - (Q4VWC9) PltJ (377aas; M; COG0842; similar to 9.B.74.2 (ABC-2)) - (Q4VWC8) PltK (372aas; M; The C-terminal hydrophobic half has 5TMSs and is most similar to PltJ, and then to 9.B.74.2, but it is also homologous to 3.A.1.105.2 and 3.A.1.102.1) - (Q4VWC7) PltN (480aas; OMF) - (Q4VWC6)
Proteins: Q4VWC6 - PltN - Pseudomonas sp. M18 - Cell membrane / Multi-pass membrane protein; Q4VWC7 - PltK - Pseudomonas sp. M18 - 6 TMS - Cell membrane / Multi-pass membrane protein; Q4VWC8 - PltJ - Pseudomonas sp. M18 - 8 TMS - Cell membrane / Multi-pass membrane protein; Q4VWC9 - PltI - Pseudomonas sp. M18 - Cell membrane / Multi-pass membrane protein; Q4VWD0 - PltH - Pseudomonas sp. M18 - 1 TMS - Cell membrane / Multi-pass membrane protein
PMIDs: 15033239, 16581203
Pfam: PF02321, PF01061, PF00005, PF00529

3.A.1.105.5  AbcG homologue
Example: AbcG homologue of Drosophia melanogaster [Animals]
Substrates: lipid
Protein: Q9VAU1

3.A.1.105.6  The ABC-2-like transporter
Example: ABC-2-like transporter of Dehalococcoides ethenogenes ABC2 protein (M) (Q3Z8A7) ATPase (C) (Q3Z8A8) [Bacteria]
Proteins: Q3Z8A7 - ABC transporter, permease protein - Dehalococcoides ethenogenes (strain 195) - 6 TMS - Cell membrane / Multi-pass membrane protein; Q3Z8A8 - ABC transporter, ATP-binding protein - Dehalococcoides ethenogenes (strain 195) - 1 TMS
PMIDs: 15637277
Pfam: PF01061

3.A.1.105.7  Putative ABC2 tranport system, SagGHI; may export streptolysin S.
Example: Putative Streptolysin ABC2 tranport system, SagGHI. SagG (C) (Q9A0K0) SagH (M) (Q9A0J9) SagI (M) (Q9A0J8) [Firmicutes]
Proteins: Q9A0J9 - ABC transporter (ATP-binding protein)-streptolysin S associated ORF - Streptococcus pyogenes serotype M1 - 6 TMS; Q9A0K0 - Putative ABC transporter (ATP-binding protein) - Streptococcus pyogenes serotype M1; Q9A0J8 - Putative ABC transporter (ATP-binding protein) - Streptococcus pyogenes serotype M1 - 6 TMS

3.A.1.105.8  ABC-2 transporter. The two genes encoding this system are adjacent to one encoding an squalene-hopene cyclase that coverts squalene to hopene. The substrate could therefore be hopene or a hydrocarbon triterpene derivative of it (Racolta et al. 2012).
Example: ABC2 membrane protein (Q7UE57) and ATPase (Q7UE58) of Rhodopirellula baltica [Planctomycetes]
Substrates: triterpene, hop-22(29)-ene
Proteins: Q7UE57 - Probable permease component of an ABC-transporter - Rhodopirellula baltica (strain SH1) - 7 TMS; Q7UE58 - ABC-type multidrug transport system, ATPase component - Rhodopirellula baltica (strain SH1)

3.A.1.105.9  ABC2 membrane proteins (J7ZHK9 and J8A8S6) with ATPase (J8ABC0) transporter
Example: ABC2 transporter of Bacillus cereus [Firmicutes]
Proteins: J7ZHK9 - Uncharacterized protein - Bacillus cereus BAG4X12-1 - 6 TMS; J8A8S6 - Uncharacterized protein - Bacillus cereus BAG4X12-1 - 6 TMS; J8ABC0 - Uncharacterized protein - Bacillus cereus BAG4X12-1 - 1 TMS

3.A.1.105.10  AbcG homologue
Example: AbcH of Danio rerio (F1QZ58) [Animals]
Substrates: steroid, drug
Protein: F1QZ58 - Uncharacterized protein - Danio rerio (Zebrafish) - 7 TMS

3.A.1.105.11  ABC-2 transporter probably specific for a lantibiotic. The genes for this system are adjacent to an S2P-M50 peptidase (G0Q3D2), probably involved in pro-lantibiotic processing, as well as a lantibiotic biosynthetic enzyme (G0Q3D1) and a lantibiotic dehydratase (G0Q3D0).
Example: ABC-2/ATPase of Streptomyces griseus ABC-2 (M) (G0Q3D4) ATPase (C) (G0Q3D3) [Actinobacteria]
Substrates: lantibiotic
Protein: G0Q3D4 - ABC-2 type transporter - Streptomyces griseus XylebKG-1 - 6 TMS

3.A.1.105.12  ABC-2 transporter with ABC ATPase
Example: ABC transporter ABC2 (M) (F8D412) ABC ATPase (C) (F8D413) 3.A.1.106: The Lipid Exporter (LipidE) Family [Archaea]
Substrates: phosphonate(2-)
Proteins: F8D412 - ABC-2 type transporter - Halopiger xanaduensis (strain DSM 18323 / JCM 14033 / SH-6) - 6 TMS; F8D413 - Phosphonate-transporting ATPase - Halopiger xanaduensis (strain DSM 18323 / JCM 14033 / SH-6); F8D414 - Peptidase M50 - Halopiger xanaduensis (strain DSM 18323 / JCM 14033 / SH-6) - 6 TMS

3.A.1.105.13  SclAB (Sco4359-60) (Gominet et al. 2011).
Example: SclAB of Streptomyces coelicolor. SclA (C) SclB (M) [Bacteria, Actinobacteria]
Proteins: Q9F2Y8 - Putative ABC transport system ATP-binding protein - Streptomyces coelicolor (strain ATCC BAA-471 / A3(2) / M145); Q9F2Y7 - Putative ABC transport system integral membrane protein - Streptomyces coelicolor (strain ATCC BAA-471 / A3(2) / M145) - 6 TMS

3.A.1.105.14  RagAB, involved in both aerial hyphae formation and sporulation (San Paolo et al. 2006).
Example: RagAB of Streptomyces coelicolor. RagA: Sco4075 (C) RagB: Sco4074 (M) [Bacteria, Actinobacteria]
Proteins: Q7AKK4 - ABC transport protein, ATP-binding subunit - Streptomyces coelicolor (strain ATCC BAA-471 / A3(2) / M145); Q7AKK5 - Putative integral membrane protein - Streptomyces coelicolor (strain ATCC BAA-471 / A3(2) / M145) - 6 TMS

3.A.1.105.15  Putative drug exporter, YbhFGRS (Moussatova et al. 2008).
Example: YbhFGRS of E. coli YbhF, (C) (578 aas) YbhG, (MFP) (332 aas) YbhR, (M) (368 aas) YbhS, (M) ((377 aas) [Bacteria, Proteobacteria]
Substrates: drug
Proteins: ybhF (P0A9U1) - Probable multidrug ABC transporter ATP-binding protein YbhF - Escherichia coli (strain K12); ybhG (P75777) - UPF0194 membrane protein YbhG - Escherichia coli (strain K12) - 1 TMS - Periplasm; ybhR (P0AFP9) - Probable multidrug ABC transporter permease YbhR - Escherichia coli (strain K12) - 6 TMS; C6EIY9 - ABC-2 type transporter - Escherichia coli (strain B / BL21-DE3) - 6 TMS